Pathway figure: Downstream signaling pathways that mediate the inhibitory effects of FGFR3 signaling on bone growth
Paper: Constitutive activation of MEK1 in chondrocytes causes Stat1-independent achondroplasia-like dwarfism and rescues the Fgfr3-deficient mouse phenotype. Shunichi Murakami, et al. Genes Dev. 2004 Feb 1;18(3):290-305. PMC338282, F8
Automatic matches of the figure's words to Homo sapiens gene names (unchecked): MAPK9, MAPK12, FGFR3, MAPK1, MAPK10, STAT1, MAPK14, MAPK8, MAPK3, MAPK11, MAPK13

Caption: Model for downstream signaling pathways that mediate the inhibitory effects of FGFR3 signaling on bone growth. The MAPK pathway mediates inhibition of hypertrophic chondrocyte differentiation, whereas Stat1 mediates inhibition of chondrocyte proliferation.
